Ortholog: lateral signaling target protein 2
KEGG ortholog K24780
Symbol: ZFYVE28, LST2

[Functional classification]
- KEGG Orthology (KO) > Brite Hierarchies > Protein families: genetic information processing > Membrane trafficking
- Membrane trafficking > Endosome - Lysosome transport > Others > Others

[Genes in model organisms]
- Homo sapiens (human): ZFYVE28
- Mus musculus (house mouse): Zfyve28
- Drosophila melanogaster (fruit fly): CG6051
- Caenorhabditis elegans (nematode): lst-2
- Rattus norvegicus (rat): Zfyve28
- Danio rerio (zebrafish): zfyve28

[References]
- Mosesson Y et al. Monoubiquitinylation regulates endosomal localization of Lst2, a negative regulator of EGF receptor signaling. Dev Cell 16:687-98 (2009) doi:10.1016/j.devcel.2009.03.015
